# maltose 6'-phosphate phosphohydrolase
KEGG reaction R10486

## Equation
Maltose 6'-phosphate + H2O <=> Maltose + Orthophosphate

## Compounds
H2O (C00001, H2O)
Orthophosphate (C00009, H3PO4)
Maltose (C00208, C12H22O11)
Maltose 6'-phosphate (C02995, C12H23O14P)

## Substrate-product pairs
Maltose / Maltose 6'-phosphate (RC00017)

## Pathways
Starch and sucrose metabolism (map00500)
Metabolic pathways (map01100)

## Enzymes
maltose 6'-phosphate phosphatase (EC 3.1.3.90)

## Orthologs
maltose 6'-phosphate phosphatase (mapP, K06896)

## Cross-references
RHEA: 36298
